PPARGC1A, peroxisome proliferator-activated receptor gamma, coactivator 1 alpha (Homo sapiens)
============================================================

Lipid-related gene in the LIPID MAPS Proteome Database (LMP002668). Gene ID 10891. UniProt Q9UBK2.

Synonyms: LEM6; PGC-1(alpha); PGC-1v; PGC1; PGC1A; PPARGC1
Map Location: 4p15.1
Summary: The protein encoded by this gene is a transcriptional coactivator that regulates the genes involved in energy metabolism. This protein interacts with PPARgamma, which permits the interaction of this protein with multiple transcription factors. This protein can interact with, and regulate the activities of, cAMP response element binding protein (CREB) and nuclear respiratory factors (NRFs). It provides a direct link between external physiological stimuli and the regulation of mitochondrial biogenesis, and is a major factor that regulates muscle fiber type determination. This protein may be also involved in controlling blood pressure, regulating cellular cholesterol homoeostasis, and the development of obesity. [provided by RefSeq, Jul 2008]
Function: Transcriptional coactivator for steroid receptors and nuclear receptors. Greatly increases the transcriptional activity of PPARG and thyroid hormone receptor on the uncoupling protein promoter. Can regulate key mitochondrial genes that contribute to the program of adaptive thermogenesis. Plays an essential role in metabolic reprogramming in response to dietary availability through coordination of the expression of a wide array of genes involved in glucose and fatty acid metabolism. Induces the expression of PERM1 in the skeletal muscle in an ESRRA-dependent manner. Also involved in the integration of the circadian rhythms and energy metabolism. Required for oscillatory expression of clock genes, such as ARNTL/BMAL1 and NR1D1, through the coactivation of RORA and RORC, and metabolic genes, such as PDK4 and PEPCK. {ECO
Induction: Transcription is repressed by ZNF746 which binds to 'insulin response sequences' its promoter.
Ptm: Heavily acetylated by GCN5 and biologically inactive under conditions of high nutrients. Deacetylated by SIRT1 in low nutrients/high NAD conditions.
Ptm: Phosphorylation by AMPK in skeletal muscle increases activation of its own promoter. Phosphorylated by CLK2.
Ptm: Ubiquitinated. Ubiquitination by RNF34 induces proteasomal degradation.
Similarity: Contains 1 RRM (RNA recognition motif) domain.
Subcellular Location: Isoform 1: Nucleus. Nucleus, PML body.
Subcellular Location: Isoform 9: Nucleus .
Subcellular Location: Isoform B4-8a: Cytoplasm. Nucleus.
Subcellular Location: Isoform B4: Nucleus.
Subcellular Location: Isoform B5: Nucleus. Nucleus, PML body.
Subunit: Homooligomer. Interacts with MYBBP1A; inhibits MYBBP1A transcriptional activation (By similarity). Interacts with PRDM16, LPIN1 and PML (By similarity). Interacts (via LXXLL motif) with RORA and RORC (via AF-2 motif); activates RORA and RORC transcriptional activation (By similarity). Interacts with LRPPRC. Interacts with RNF34 (via RING-type zinc finger). {ECO
Tissue Specificity: Heart, skeletal muscle, liver and kidney. Expressed at lower levels in brain and pancreas and at very low levels in the intestine and white adipose tissue. In skeletal muscle, levels were lower in obese than in lean subjects and fasting induced a 2-fold increase in levels in the skeletal muscle in obese subjects. {ECO
KEGG pathways: AMPK signaling pathway
GO function: androgen receptor binding (NAS); chromatin DNA binding (ISS); DNA binding (ISS); ligand-dependent nuclear receptor binding (IPI); ligand-dependent nuclear receptor transcription coactivator activity (IDA); nucleotide binding (IEA); RNA binding (TAS); RNA polymerase II transcription cofactor activity (TAS); sequence-specific DNA binding (IDA); transcription coactivator activity (IDA); transcription factor binding (TAS); ubiquitin protein ligase binding (IPI)
GO process: androgen metabolic process (IEA); androgen receptor signaling pathway (NAS); brown fat cell differentiation (TAS); cellular glucose homeostasis (NAS); cellular respiration (TAS); cellular response to fatty acid (IEA); cellular response to hypoxia (IEA); cellular response to nitrite (IEA); cellular response to oxidative stress (ISS); cellular response to thyroid hormone stimulus (IEA); cellular response to tumor necrosis factor (IEA); circadian regulation of gene expression (ISS); digestion (TAS); fatty acid oxidation (NAS); flavone metabolic process (IEA); galactose metabolic process (IEA); gluconeogenesis (NAS); mitochondrion organization (NAS); mRNA processing (TAS); negative regulation of glycolytic process (IEA); negative regulation of neuron apoptotic process (ISS); negative regulation of neuron death (IGI); negative regulation of receptor activity (IEA); positive regulation of ATP biosynthetic process (ISS); positive regulation of cellular respiration (IEA); positive regulation of energy homeostasis (ISS); positive regulation of fatty acid oxidation (TAS); positive regulation of gluconeogenesis (TAS); positive regulation of histone acetylation (TAS); positive regulation of mitochondrial DNA metabolic process (IEA); positive regulation of mitochondrion organization (ISS); positive regulation of muscle tissue development (IEA); positive regulation of sequence-specific DNA binding transcription factor activity (IDA); positive regulation of smooth muscle cell proliferation (IEA); positive regulation of transcription, DNA-templated (NAS); positive regulation of transcription from RNA polymerase II promoter (IDA); protein complex assembly (TAS); protein stabilization (TAS); regulation of circadian rhythm (ISS); regulation of N-methyl-D-aspartate selective glutamate receptor activity (IEA); regulation of transcription, DNA-templated (IDA); respiratory electron transport chain (ISS); response to cold (IEA); response to epinephrine (IEA); response to leucine (IEA); response to muscle activity (ISS); response to norepinephrine (IEA); response to starvation (NAS); response to statin (IEA); RNA splicing (TAS); temperature homeostasis (TAS); transcription initiation from RNA polymerase II promoter (TAS)
GO component: cytosol (IEA); DNA-directed RNA polymerase II, core complex (TAS); nucleoplasm (TAS); nucleus (IDA)
Domains: Nucleotide-binding alpha-beta plait domain; RNA recognition motif domain